RSRC2 (Homo sapiens): relations recorded in Comparative Toxicogenomics Database
This database curates links between chemicals and genes. Its gene-to-gene pairs are inferred by rule, often only because both genes are linked to the same chemical, so the cited papers may not show a direct effect.

RSRC2 has its expression controlled by FGF2 [PMID 37664457]; INS [PMID 28628672].
RSRC2 has its state changed by OGA.
RSRC2 is affected by (-)-epigallocatechin 3-gallate [PMID 22079256]; 14-Deoxy-11,12-didehydroandrographolide [PMID 22101062]; 3-isobutyl-1-methyl-7H-xanthine [PMID 28628672]; 5-fluorouracil [PMID 15331170]; FR900359 [PMID 37730182]; N(alpha)-methyl-L-tryptophan [PMID 31054353]; Resveratrol [PMID 23557933]; Selenium [PMID 19244175]; Silver [PMID 26014281]; Vitamin E [PMID 19244175]; Zinc deficiency [PMID 18593933]; acetaldehyde [PMID 23416264]; acrolein [PMID 32699268]; acrylamide [PMID 32763439]; aflatoxin B1 [PMID 27153756, 30157460]; alpha-pinene [PMID 32699268]; bisphenol A [PMID 29275510, 33221593]; bisphenol F [PMID 28628672]; cadmium dichloride [PMID 25596134]; caffeine [PMID 35688186]; carbamazepine [PMID 25979313]; chloroacetaldehyde [PMID 25596134]; chloropicrin [PMID 26352163]; cidofovir anhydrous [PMID 25596134]; cisplatin [PMID 25596134, 27392435].
RSRC2 is affected by clodronic acid [PMID 25596134]; copper(II) sulfate [PMID 19549813]; crocidolite asbestos [PMID 18687144]; cyclosporin A [PMID 25562108, 25596134]; dexamethasone [PMID 28628672]; dicrotophos [PMID 28302478]; dioxygen [PMID 25596134]; diuron [PMID 35967413]; enzyme inhibitor [PMID 23301498]; graphene oxide [PMID 33219560]; ibuprofen [PMID 25596134]; ifosfamide [PMID 25596134]; indometacin [PMID 28628672]; iron dichloride [PMID 35984750]; methyl methanesulfonate [PMID 23649840]; methylisothiazolinone [PMID 31629900]; methylmercury chloride [PMID 28001369]; ozone [PMID 32699268]; paracetamol [PMID 21420995, 33387578]; perfluorooctane-1-sulfonic acid [PMID 27153767, 37528559]; phenobarbital [PMID 19159669]; potassium chromate [PMID 22079256]; silicon dioxide [PMID 25351596]; valproic acid [PMID 21427059, 23179753, 29154799]; volatile organic compound [PMID 32699268].